cynatratoside-C
organism not stated, Comparative Toxicogenomics Database, MeSH C000596149

Interactions in context:
- cynatratoside-C inhibits the reaction [Lipopolysaccharides results in increased expression of TLR4 protein] (PMID 29113806)
